Novel Jun-Dmp1 pathway
Organism: Mus musculus. WikiPathways WP3654.
Classified as: cell cycle pathway, mitotic; Ras superfamily mediated signaling pathway

Ras-Raf-MEK-ERK pathway interacting with Arf/Mdm2/p53 cell cycle pathway to regulate cell growth and proliferation. The signalling of a mitogen acts through the Ras-Raf-MEK-ERK pathway to inhibit the Rb protein and allow Myc and E2fs to continue into S phase and inhibits the Arf/Mdm2/p53 pathway leading to growth arrest or apoptosis. The Ras-Raf-MEK-ERK pathway also directly acts on the Arf/Mdm2/p53 pathway with Dmp1 to prevent tumor formation by activating Arf. Arf inhibits Mdm2 allowing p53 to lead the cell to growth arrest or apoptosis. This pathway is based on figure 7 from Sreeramaneni et al.

Interactions:
- Ink4a (Cdkn2a) -| Cdk4:Ccnd1 complex
- Cdk4:Ccnd1 complex -| Rb1
- Rb1 -| (Myc, E2f1)
- (Myc, E2f1) -> [S Phase]
- (Myc, E2f1) -> Arf (Arf1)
- Arf (Arf1) -| Mdm2
- Mdm2 -| p53 (Trp53)
- p53 (Trp53) -> Mdm2
- p53 (Trp53) -> [Growth Arrest or Apoptosis]
- Mitogen -> Kras
- (Kras, Rras, Nras, Hras) -> (Raf1, Araf, Braf)
- (Raf1, Araf, Braf) -> (Map2k1, Map2k2)
- (Map2k1, Map2k2) -> (Mapk1, Mapk3)
- Mapk1 -> AP-1 (Ets1, Ets2, Jun, Fos)
- Mapk1 -> (Junb, Jun)
- Mapk1 -> (Ets2, Ets1, Jun, Fos)
- AP-1 (Ets1, Ets2, Jun, Fos) -> Cdk4:Ccnd1 complex
- (Junb, Jun) -> Dmp1
- Dmp1 -> Arf (Arf1)
- (Ets2, Ets1, Jun, Fos) -> Mdm2

Genes and proteins (26): Dmp1, Arf1, Kras, Junb, Mapk1, Cdkn2a, Raf1, Myc, Cdk4, Ccnd1, E2f1, Rb1, Ets1, Map2k1, Ets2, Jun, Trp53, Mdm2, Rras, Nras, Hras, Araf, Braf, Map2k2, Mapk3, Fos

Linked pathways: S Phase; Growth Arrest or Apoptosis
Diagram labels: AP-1
Notes on components:
- Arf (Arf1): Arf Not Specified
- Kras: Ras Not Specified
- Rras: Ras Not Specified
- Nras: Ras Not Specified
- Hras: Ras Not Specified
References:
- Sreeramaneni R et al. (2005) Ras-Raf-Arf signaling critically depends on the Dmp1 transcription factor. Mol Cell Biol. PMID 15601844